HOXC8 (homeobox C8)
Homo sapiens, TRRUST v2

Content: regulatory links found by sentence-based text mining and checked by hand

Targets, direction not stated (1):
- TNFRSF11B (TNF receptor superfamily member 11b): PMID 11139569
